# Interleukin-31 receptor
Class: catalytic receptor
Family: IL-6 receptor family
Subunits: Interleukin-31 receptor, α subunit|Oncostatin M-specific receptor, β subunit

Ligands:
- Endogenous: IL-31 [IL31] (agonist; human)